Category: Anxiety Disorders
Organism: Homo sapiens
Source: DisGeNet, disease

Members (38):
ADORA2A, APP, CARTPT, CHRNA5, CHRNB2, CNR1, CRH, CRHR1, CRHR2, CRP, DIXDC1, DNMT1, DRD2, EOMES, FMR1, FOS, GABRA2, GLO1, GNB1, GRM8, HTR7, IFNA2, MAGI2, MDK, MECP2, MIF, NPS, NPY, NPY1R, OXT, PAM, RAI1, SERPINA1, SHANK1, SLC6A3, SLC6A4, TNF, UCN